GUCY2F (guanylate cyclase 2F, retinal)
Signalling relations curated in SPIKE. Organism: Homo sapiens.

Member of: GUCY (family)